5,7-dihydroxy-3-(3-hydroxy-4-methoxybenzyl)-6-methoxychroman-4-one
Homo sapiens, Comparative Toxicogenomics Database, MeSH C524883

Interactions in context:
- 5,7-dihydroxy-3-(3-hydroxy-4-methoxybenzyl)-6-methoxychroman-4-one analog inhibits the reaction [VEGFA protein results in increased phosphorylation of AKT1 protein] (PMID 24752613)
- 5,7-dihydroxy-3-(3-hydroxy-4-methoxybenzyl)-6-methoxychroman-4-one analog inhibits the reaction [TNF protein results in increased expression of CCL2 mRNA] (PMID 24752613)
- 5,7-dihydroxy-3-(3-hydroxy-4-methoxybenzyl)-6-methoxychroman-4-one analog inhibits the reaction [TNF protein results in increased expression of CXCL8 mRNA] (PMID 24752613)
- 5,7-dihydroxy-3-(3-hydroxy-4-methoxybenzyl)-6-methoxychroman-4-one analog inhibits the reaction [TNF protein results in increased degradation of NFKBIA protein] (PMID 24752613)
- 5,7-dihydroxy-3-(3-hydroxy-4-methoxybenzyl)-6-methoxychroman-4-one analog inhibits the reaction [TNF protein results in increased expression of PTGS2 mRNA] (PMID 24752613)
- 5,7-dihydroxy-3-(3-hydroxy-4-methoxybenzyl)-6-methoxychroman-4-one analog inhibits the reaction [TNF protein affects the localization of RELA protein] (PMID 24752613)
- 5,7-dihydroxy-3-(3-hydroxy-4-methoxybenzyl)-6-methoxychroman-4-one analog inhibits the reaction [TNF protein results in increased expression of VCAM1 protein] (PMID 24752613)

Effects on cell and tissue processes:
- 5,7-dihydroxy-3-(3-hydroxy-4-methoxybenzyl)-6-methoxychroman-4-one analog results in decreased angiogenesis, in Retina, Microvessels, Endothelial Cells (PMID 24752613)
- 5,7-dihydroxy-3-(3-hydroxy-4-methoxybenzyl)-6-methoxychroman-4-one inhibits the reaction [FGF2 protein results in increased cell migration], in Human Umbilical Vein Endothelial Cells (PMID 24752613)
- 5,7-dihydroxy-3-(3-hydroxy-4-methoxybenzyl)-6-methoxychroman-4-one analog results in decreased cell population proliferation, in Human Umbilical Vein Endothelial Cells (PMID 24752613)
- 5,7-dihydroxy-3-(3-hydroxy-4-methoxybenzyl)-6-methoxychroman-4-one analog results in decreased cell population proliferation, in Retina, Microvessels, Endothelial Cells (PMID 24752613)
- 5,7-dihydroxy-3-(3-hydroxy-4-methoxybenzyl)-6-methoxychroman-4-one results in decreased cell population proliferation, in Human Umbilical Vein Endothelial Cells (PMID 24752613)
